Ortholog: mitosis inducer protein kinase Cdr2
KEGG ortholog K18679
Symbol: CDR2
EC: 2.7.11.1

## Pathways
Cell cycle - yeast (map04111)

## Functional classification
KEGG Orthology (KO) > Brite Hierarchies > Protein families: metabolism > Protein kinases
Enzymes > 2. Transferases > 2.7  Transferring phosphorus-containing groups > 2.7.11  Protein-serine/threonine kinases > 2.7.11.1  non-specific serine/threonine protein kinase
Protein kinases > Serine/threonine kinases: CAMK group > CAMKL family

## Genes in model organisms
Schizosaccharomyces pombe (fission yeast): cdr2

## Cross-references
COG: COG0515

## References
Kanoh J and Russell P. The protein kinase Cdr2, related to Nim1/Cdr1 mitotic inducer, regulates the onset of mitosis in fission yeast. Mol Biol Cell 9:3321-34 (1998) PMID:9843572
